Cobalt-60
Mus musculus, Comparative Toxicogenomics Database, MeSH C000615395

Cobalt-60 results in increased activity of protein:
- Casp2, Casp3, Casp9, Xdh (PMID 37702290)

Cobalt-60 results in decreased activity of protein:
- Cat (PMID 37702290)

Interactions in context:
- N-acetyltryptophan inhibits the reaction [Cobalt-60 results in increased activity of CASP2 protein] (PMID 37702290)
- N-acetyltryptophan inhibits the reaction [Cobalt-60 results in increased activity of CASP3 protein] (PMID 37702290)
- N-acetyltryptophan inhibits the reaction [Cobalt-60 results in increased activity of CASP9 protein] (PMID 37702290)
- N-acetyltryptophan inhibits the reaction [Cobalt-60 results in decreased activity of CAT protein] (PMID 37702290)
- N-acetyltryptophan inhibits the reaction [Cobalt-60 results in increased activity of XDH protein] (PMID 37702290)

Effects on cell and tissue processes:
- Cobalt-60 results in increased apoptotic process, in Macrophages, Cell Line, Tumor (PMID 37702290)
- N-acetyltryptophan inhibits the reaction [Cobalt-60 results in increased apoptotic process], in Macrophages, Cell Line, Tumor (PMID 37702290)
- Cobalt-60 results in decreased ATP-dependent activity, in Macrophages, Cell Line, Tumor (PMID 37702290)
- N-acetyltryptophan inhibits the reaction [Cobalt-60 results in decreased ATP-dependent activity], in Macrophages, Cell Line, Tumor (PMID 37702290)
- Cobalt-60 results in decreased cell population proliferation, in Macrophages, Cell Line, Tumor (PMID 37702290)
- N-acetyltryptophan inhibits the reaction [Cobalt-60 results in decreased cell population proliferation], in Macrophages, Cell Line, Tumor (PMID 37702290)
- Cobalt-60 affects cellular calcium ion homeostasis, in Macrophages, Cell Line, Tumor, Intracellular Space (PMID 37702290)
- [Cobalt-60 affects cellular calcium ion homeostasis] which results in increased abundance of Calcium, in Macrophages, Cell Line, Tumor, Intracellular Space (PMID 37702290)
- N-acetyltryptophan inhibits the reaction [[Cobalt-60 affects cellular calcium ion homeostasis] which results in increased abundance of Calcium], in Macrophages, Cell Line, Tumor, Intracellular Space (PMID 37702290)
- Cobalt-60 results in decreased cellular metabolic process, in Macrophages, Cell Line, Tumor (PMID 37702290)
- N-acetyltryptophan inhibits the reaction [Cobalt-60 results in decreased cellular metabolic process], in Macrophages, Cell Line, Tumor (PMID 37702290)
- Cobalt-60 affects glutathione metabolic process, in Macrophages, Cell Line, Tumor (PMID 37702290)
- [Cobalt-60 affects glutathione metabolic process] which results in decreased abundance of Glutathione, in Macrophages, Cell Line, Tumor (PMID 37702290)
- N-acetyltryptophan inhibits the reaction [[Cobalt-60 affects glutathione metabolic process] which results in decreased abundance of Glutathione], in Macrophages, Cell Line, Tumor (PMID 37702290)
- Cobalt-60 results in decreased glutathione transferase activity, in Macrophages, Cell Line, Tumor (PMID 37702290)
- N-acetyltryptophan inhibits the reaction [Cobalt-60 results in decreased glutathione transferase activity], in Macrophages, Cell Line, Tumor (PMID 37702290)
- Cobalt-60 affects mitotic cell cycle process, in Macrophages, Cell Line, Tumor (PMID 37702290)
- [Cobalt-60 affects mitotic cell cycle process] which results in decreased mitotic G1 phase, in Macrophages, Cell Line, Tumor (PMID 37702290)
- [Cobalt-60 affects mitotic cell cycle process] which results in increased mitotic G2 phase, in Macrophages, Cell Line, Tumor (PMID 37702290)
- [Cobalt-60 affects mitotic cell cycle process] which results in increased mitotic S phase, in Macrophages, Cell Line, Tumor (PMID 37702290)
- N-acetyltryptophan inhibits the reaction [[Cobalt-60 affects mitotic cell cycle process] which results in increased mitotic G2 phase], in Macrophages, Cell Line, Tumor (PMID 37702290)
- [Cobalt-60 results in increased positive regulation of cellular response to gamma radiation] which results in increased negative regulation of cell population proliferation, in Ganglia, Spinal, Neurons, Cells, Cultured (PMID 30368985)
- Cobalt-60 results in increased positive regulation of cellular response to gamma radiation, in Ganglia, Spinal, Neurons, Cells, Cultured (PMID 30368985)
- [Cobalt-60 results in increased positive regulation of cellular response to gamma radiation] which results in decreased expression of TUBB3 protein, in Ganglia, Spinal, Neurons, Cells, Cultured (PMID 30368985)
- [Cobalt-60 results in increased positive regulation of cellular response to gamma radiation] which results in increased expression of CASP12 mRNA, in Ganglia, Spinal, Neurons, Cells, Cultured (PMID 30368985)
- [Cobalt-60 results in increased positive regulation of cellular response to gamma radiation] which results in increased expression of DDIT3 mRNA, in Ganglia, Spinal, Neurons, Cells, Cultured (PMID 30368985)
- [Cobalt-60 results in increased positive regulation of cellular response to gamma radiation] which results in increased expression of DDIT3 protein, in Ganglia, Spinal, Neurons, Cells, Cultured (PMID 30368985)
- [Cobalt-60 results in increased positive regulation of cellular response to gamma radiation] which results in increased expression of HSPA5 mRNA, in Ganglia, Spinal, Neurons, Cells, Cultured (PMID 30368985)
- [Cobalt-60 results in increased positive regulation of cellular response to gamma radiation] which results in increased expression of MAPK8 protein, in Ganglia, Spinal, Neurons, Cells, Cultured (PMID 30368985)
- [Cobalt-60 results in increased positive regulation of cellular response to gamma radiation] which results in increased expression of MAPK8 protein modified form, in Ganglia, Spinal, Neurons, Cells, Cultured (PMID 30368985)
- [Cobalt-60 results in increased positive regulation of cellular response to gamma radiation] which results in increased expression of MAPK9 protein, in Ganglia, Spinal, Neurons, Cells, Cultured (PMID 30368985)
- [Cobalt-60 results in increased positive regulation of cellular response to gamma radiation] which results in increased expression of MAPK9 protein modified form, in Ganglia, Spinal, Neurons, Cells, Cultured (PMID 30368985)
- [Cobalt-60 results in increased positive regulation of cellular response to gamma radiation] which results in increased expression of TNF mRNA, in Ganglia, Spinal, Neurons, Cells, Cultured (PMID 30368985)
- [Cobalt-60 results in increased positive regulation of cellular response to gamma radiation] which results in increased positive regulation of response to endoplasmic reticulum stress, in Ganglia, Spinal, Neurons, Cells, Cultured (PMID 30368985)
- Cobalt-60 affects reactive oxygen species metabolic process, in Macrophages, Cell Line, Tumor (PMID 37702290)
- [Cobalt-60 affects reactive oxygen species metabolic process] which results in increased abundance of Reactive Oxygen Species, in Macrophages, Cell Line, Tumor, Intracellular Space (PMID 37702290)
- N-acetyltryptophan inhibits the reaction [[Cobalt-60 affects reactive oxygen species metabolic process] which results in increased abundance of Reactive Oxygen Species], in Macrophages, Cell Line, Tumor, Intracellular Space (PMID 37702290)
- Cobalt-60 affects regulation of mitochondrial membrane potential, in Macrophages, Cell Line, Tumor, Mitochondria (PMID 37702290)
- N-acetyltryptophan inhibits the reaction [Cobalt-60 affects regulation of mitochondrial membrane potential], in Macrophages, Cell Line, Tumor, Mitochondria (PMID 37702290)
- Cobalt-60 affects superoxide anion generation, in Macrophages, Cell Line, Tumor, Mitochondria (PMID 37702290)
- [Cobalt-60 affects superoxide anion generation] which results in increased abundance of Superoxides, in Macrophages, Cell Line, Tumor, Mitochondria (PMID 37702290)
- N-acetyltryptophan inhibits the reaction [[Cobalt-60 affects superoxide anion generation] which results in increased abundance of Superoxides], in Macrophages, Cell Line, Tumor, Mitochondria (PMID 37702290)
